MNXR123537: cis,cis-delta9,21-3-hydroxyC40:2-[acyl-carrier protein] dehydratase

Reaction: O-[S-(3R-hydroxy-9Z,21Z-tetracontadienoylpantetheine)-4'-phosphoryl]-L-serine residue = O-[S-(2E,9Z,21Z-tetracontatrienoylpantetheine)-4'-phosphoryl]-L-serine residue + H2O
Mass and charge balanced.
Compounds:
- O-[S-(3R-hydroxy-9Z,21Z-tetracontadienoylpantetheine)-4'-phosphoryl]-L-serine residue (MNXM11058; chebi:87887), C54H99N3O10PS*2, charge -1, SMILES [*]N[C@@H](COP(=O)([O-])OCC(C)(C)[C@@H](O)C(=O)NCCC(=O)NCCSC(=O)C[C@H](O)CCCCC/C=C\CCCCCCCCCC/C=C\CCCCCCCCCCCCCCCCCC)C([*])=O
- O-[S-(2E,9Z,21Z-tetracontatrienoylpantetheine)-4'-phosphoryl]-L-serine residue (MNXM13120; chebi:87888), C54H97N3O9PS*2, charge -1, SMILES [*]N[C@@H](COP(=O)([O-])OCC(C)(C)[C@@H](O)C(=O)NCCC(=O)NCCSC(=O)/C=C/CCCCC/C=C\CCCCCCCCCC/C=C\CCCCCCCCCCCCCCCCCC)C([*])=O
- H2O (WATER; mnx:WATER), H2O, charge 0, SMILES [H]O[H]
EC numbers: 4.2.1.M1

The same reaction in each source database:
- MetaCyc RXN1G-309: a cis,cis-delta9,21-3-hydroxyC40:2-[acp] => a trans-delta2-cis,cis-9,21-C40:3-[acp] + H2O
- ModelSEED rxn26621 (cis,cis-delta9,21-3-hydroxyC40:2-[acyl-carrier protein] dehydratase; RXN1G-309.c): a cis,cis-delta9,21-3-hydroxyC40:2-[acp] = H2O + a trans-delta2-cis,cis-9,21-C40:3-[acp]
